TBX10 (T-box transcription factor 10)
Homo sapiens, CollecTRI2

Regulator class: DNA-binding transcription factor
Content: signed links from curated resources and from text mining of abstracts (ExTRI2); counts in brackets are statements of an increase or a decrease

Targets with no sign in the literature, given a positive sign by the database's default rules (1):
- KCNK6 (potassium two pore domain channel subfamily K member 6): ExTRI2; PMID 10894943
